A KEGG ortholog group

Pathways:
* Homologous recombination (map03440)
* Fanconi anemia pathway (map03460)

Functional classification:
* KEGG Orthology (KO) > Brite Hierarchies > Protein families: genetic information processing > DNA repair and recombination proteins
* DNA repair and recombination proteins > Eukaryotic type > Check point factors > Other check point factors

The ortholog described above: ATR interacting protein
KEGG ortholog K10905
Symbol: ATRIP

Genes in model organisms:
* Homo sapiens (human): ATRIP
* Mus musculus (house mouse): Atrip
* Rattus norvegicus (rat): Atrip
* Danio rerio (zebrafish): atrip

References:
* Zou L and Elledge SJ. Sensing DNA damage through ATRIP recognition of RPA-ssDNA complexes. Science 300:1542-8 (2003) doi:10.1126/science.1083430
